A lipid-related gene of Arabidopsis thaliana (LIPID MAPS Proteome Database).

GO function: oxidoreductase activity, acting on the CH-CH group of donors (IEA)
GO process: lipid metabolic process (IEA)
GO component: chloroplast (IDA); chloroplast envelope (IDA); integral component of membrane (IEA)
Domains: 3-oxo-5-alpha-steroid 4-dehydrogenase, C-terminal

The entry described above is AT5G16010, 3-oxo-5-alpha-steroid 4-dehydrogenase family protein (Arabidopsis thaliana).